The Microcin J25 (Microsin J25) Family (TC 9.A.52)
==================================================

Transporter Classification Database family. Class 9: Incompletely Characterized Transport Systems; subclass 9.A: Recognized transporters of unknown biochemical mechanism. 6 transport systems.

9.A.52.1.1  Microcin J25 (MccJ25) cyclic 21 aa peptide, derived from a precursor of 58 aas. The Ile13 residue of microcin J25 is essential for recognition by the receptor FhuA, but not by the inner membrane transporter SbmA (Socias et al., 2009). It inhibits transcription by binding deep within RNAP secondary channel, where it sterically blocks the folding of the trigger loop, which is essential for efficient catalysis (Mukhopadhyay et al. 2004; Braffman et al. 2019). It also acts on the cytoplasmic membrane of Salmonella newport, producing alteration of membrane permeability and subsequent gradient dissipation, which inhibits several processes essential for cell viability, such as oxygen consumption (Rintoul et al. 2001).
  Example: Microcin J25 of E. coli (Q9X2V7) [Bacteria]
  Substrates: ion, cation
  Protein: mcjA (Q9X2V7) - Microcin J25 - Escherichia coli - Secreted
  Structures: 1PP5, 1Q71, 1S7P, 2MMT, 2MMW, 4CU4, 5T56, 6N60
  PMIDs: 10198038, 10092860, 1429464, 11731133, 11443089, 12401787, 14531661, 14531690, 14531691

9.A.52.1.2  Citrocin of 19 aas
  Example: Citrocin of Citrobacter pasteurii
  Protein: 6MW6_A - A Chain A, Citrocin - Citrobacter pasteurii

9.A.52.1.3  Cloacaenodin of 24 aas
  Example: Cloacaenodin of Enterobacter hormaechei
  Protein: 8DYN_A - A Chain A, Cloacaenodin - Enterobacter hormaechei

9.A.52.1.4  Klebsidin of 19 aas (similar in sequence to other lasso peptides), but derived from a protein of 45 aas, Pre-klebsidin, listed here.
  Example: Klebsidin of Klebsiella pneumoniae
  Proteins: 5ZUI7_A - Length: - Klebsiella pneumoniae; WVO52596.1 - lasso peptide klebsidin (plasmid) - Klebsiella pneumoniae

9.A.52.1.5  Capistruin of 19 aas, but derived from a larger pepdide as are all of the lasso peptides that exhibit anti-microbial activity.
  Example: Capistruin of Burkholderia
  Protein: 6N61_I - I Chain I, Capistruin - Burkholderia thailandensis E264

9.A.52.1.6  Pre-capistruin of 47 aas. This precursor is processed to capistruin (TC# 9.A.52.1.5)
  Example: Pre-capistruin of Burkholderia
  Protein: P0DQM5.1 - CAP_BURTA RecName: Full=Capistruin; Short=Cap; AltName: Full=Class II lasso peptide; AltName: Full=Lariat peptide; AltName: Full=Ribosomally synthesized and post-translationally modified peptide; Short=RiPP; Flags: Precursor - Burkholderia thailandensis E264